Pathway figure: Molecular Basis of Wnt/Beta-Catenin Signaling Pathways in Neurodegenerative Diseases
Paper: The Molecular Basis of Wnt/β-Catenin Signaling Pathways in Neurodegenerative Diseases. Ananya Anurag Anand, et al. Int J Cell Biol. 2023;2023:9296092. PMC10539095, F2
Automatic matches of the figure's words to Homo sapiens gene names (unchecked): F2, RYK, DAAM1, RHO

Caption: Noncanonical Wnt signaling. (a) In the planar cell polarity (PCP) pathway, Wnt binds to Fz independent of its LRP5/6 coreceptor and activates Dsh. The activated Dsh with the help of Daam1 activates Rac and Rho which in turn activate c-Jun-N-terminal kinase (JNK) and Rho kinase (ROCK), respectively. ROCK and JNK cause cytoskeletal changes that contribute to cell polarization. (b) In the Wnt/Ca2+pathway, the signal is transduced by the binding of Wnt to Fz which activates Dsh. Dsh via phospholipase-C (PLC) activates inositol triphosphate (IP3) without the involvement of Daam1 like in PCP. This triggers the release of intracellular Ca2+ which in turn activates Ca2+/calmodulin-dependent protein kinase II (CamKII) and protein kinase C (PKC). This promotes the nuclear translocation of the nuclear factor of activated T cells (NFACT) and cAMP response element-binding protein (CREB) (not shown), which later binds to its target gene and regulates gene expression.
